Gilteritinib fumarate (JAN/USAN)
KEGG drug D10800
Also called: Xospata (TN)

Properties
* Formula: (C29H44N8O3)2. C4H4O4
* Exact mass: 1220.7182
* Mol weight: 1221.49

Efficacy
* Antineoplastic, Tyrosine kinase inhibitor

Diseases
* Acute myeloid leukemia (FLT3 mutation-positive)

Targets
* FLT3* (CD135) [HSA_VAR:2322v1 2322v2]

Pathways of the targets
* Ras signaling pathway (hsa04014)
* Hematopoietic cell lineage (hsa04640)
* Pathways in cancer (hsa05200)
* Acute myeloid leukemia (hsa05221)

Networks
* Acute myeloid leukemia (nt06275)

Metabolism
* Enzyme: CYP3A4
* Transporter: ABCB1

Class
* Antineoplastic
* DG01918  Tyrosine kinase inhibitor
* DG01917  Receptor tyrosine kinase inhibitor
* Metabolizing enzyme substrate
* DG01633  CYP3A/CYP3A4 substrate
* DG02913  CYP3A4 substrate
* Transporter substrate
* DG01665  ABCB1 substrate

Classification
* Anatomical Therapeutic Chemical (ATC) classification > L ANTINEOPLASTIC AND IMMUNOMODULATING AGENTS > L01 ANTINEOPLASTIC AGENTS > L01E PROTEIN KINASE INHIBITORS > L01EX Other protein kinase inhibitors > L01EX13 Gilteritinib
* USP drug classification > Antineoplastics > Molecular Target Inhibitors > Gilteritinib
* Therapeutic category of drugs in Japan > 4  Agents affecting cellular function > 42  Antineoplastics > 429  Miscellaneous > 4291  Other Antitumors
* Drug groups > Antineoplastic > DG01918  Tyrosine kinase inhibitor > DG01917  Receptor tyrosine kinase inhibitor > DG01948  Gilteritinib
* Drug groups > Metabolizing enzyme substrate > DG01633  CYP3A/CYP3A4 substrate > DG02913  CYP3A4 substrate > DG01948  Gilteritinib
* Drug groups > Transporter substrate > DG01665  ABCB1 substrate > DG01948  Gilteritinib
* Target-based classification of drugs > Protein kinases > Receptor tyrosine kinases (RTK) > PDGFR family > FLT3* (CD135) [HSA_VAR:2322v1 2322v2]
* New drug approvals in the USA [br08319.html] > New molecular entities and new therapeutic biological products
* New drug approvals in Europe [br08329.html] > European public assessment reports (EPAR) authorised medicine
* New drug approvals in Japan [br08318.html] > Drugs with new active ingredients
* New drug approvals in the USA, Europe and Japan [br08328.html] > Approval dates by FDA, EMA and PMDA
* Drug metabolizing enzymes and transporters [br08309.html] > Drug metabolizing enzymes
* Drug metabolizing enzymes and transporters [br08309.html] > Drug transporters
* Pharmacogenomic biomarkers [br08341.html] > Somatic variations in targeted cancer therapies

Comment
* Treatment of acute myeloid leukemia
* Therapeutic category: 4291
* ATC code: L01EX13
* Chemical structure group: DG01948
* Product (DG01948): D10800<JP/US>

Cross-references
* CAS: 1254053-84-3
* PubChem: 316933536
